CDTA
organism not stated, Comparative Toxicogenomics Database, MeSH C005390

Interactions in context:
- [CDTA results in decreased abundance of Copper] inhibits the reaction [[APP protein modified form binds to Copper] which results in increased chemical synthesis of Hydrogen Peroxide] (PMID 12192006)
